# Acox1, acyl-Coenzyme A oxidase 1, palmitoyl (Mus musculus)

Lipid-related gene in the LIPID MAPS Proteome Database (LMP002274). Gene ID 11430. UniProt Q9R0H0.

Synonyms: AOX; Acox; D130055E20Rik; Paox
Alternate names: peroxisomal acyl-coenzyme A oxidase 1; palmitoyl-CoA oxidase; peroxisomal fatty acyl-coenzyme A oxidase; peroxisomal straight-chain Acyl-CoA oxidase
Map Location: 11 E2 11
EC Number: 1.3.3.6
Summary: This gene encodes a member of the acyl-coenzyme A oxidase family. The encoded protein is localized to peroxisomes and is the first enzyme of the fatty acid beta-oxidation pathway, which catalyzes the desaturation of acyl-coenzyme A to 2-trans-enoyl-coenzyme A. Disruption of this gene results in microvesicular steatohepatitis, spontaneous peroxisome proliferation, and the eventual development of hepatocellular carcinomas. Alternative splicing results in multiple transcript variants. [provided by RefSeq, Dec 2012]
Catalytic Activity: Acyl-CoA + O(2) = trans-2,3-dehydroacyl-CoA + H(2)O(2).
Cofactor: Name=FAD; Xref=ChEBI:CHEBI:57692; Evidence={ECO:0000250};
Disruption Phenotype: Severe microvesicular hepatic steatosis, sustained activation of Ppara, spontaneous massive peroxisome proliferation and eventual development of hepatocellular carcinomas. {ECO:0000269 PubMed:20195242}.
Function: Catalyzes the desaturation of acyl-CoAs to 2-trans- enoyl-CoAs. Isoform 1 shows highest activity against medium-chain fatty acyl-CoAs and activity decreases with increasing chain length. Isoform 2 is active against a much broader range of substrates and shows activity towards very long-chain acyl-CoAs (By similarity). {ECO:0000250}.
Pathway: Lipid metabolism; peroxisomal fatty acid beta-oxidation.
Similarity: Belongs to the acyl-CoA oxidase family. {ECO:0000305}.
Subcellular Location: Peroxisome {ECO:0000250}.
Tissue Specificity: Highest levels of isoform 1 are found in liver and kidney while highest levels of isoform 2 are found in white adipose tissue. Isoform 1 is expressed at higher levels than isoform 2 in liver and kidney while isoform 2 is expressed at higher levels in brain, heart, lung, muscle, white adipose tissue and testis. {ECO:0000269 PubMed:20195242}.
KEGG pathways: cAMP signaling pathway; Peroxisome; PPAR signaling pathway
GO function: acyl-CoA dehydrogenase activity (IEA); acyl-CoA oxidase activity (TAS); FAD binding (IEA); fatty acid binding (IEA); palmitoyl-CoA oxidase activity (IEA); PDZ domain binding (ISO)
GO process: fatty acid beta-oxidation (TAS); fatty acid beta-oxidation using acyl-CoA oxidase (IEA); fatty acid oxidation (IMP); generation of precursor metabolites and energy (IEA); lipid homeostasis (IEA); peroxisome fission (IEA); positive regulation of cholesterol homeostasis (IEA); prostaglandin metabolic process (IEA); spermatogenesis (IMP); very long-chain fatty acid metabolic process (IEA)
GO component: cytoplasm (IDA); mitochondrion (IDA); peroxisomal membrane (IDA); peroxisome (IDA)
Domains: Acyl-CoA dehydrogenase/oxidase C-terminal; Acyl-CoA dehydrogenase/oxidase, N-terminal; Acyl-CoA dehydrogenase/oxidase, N-terminal and middle domain; Acyl-CoA oxidase; Acyl-CoA oxidase, C-terminal; Acyl-CoA oxidase/dehydrogenase, central domain; Acyl-coenzyme A oxidase, N-terminal